Organism: Mus musculus
Source: PhosphoSitePlus disease-associated sites

Proteins with increased modification (5):
- Trim28 (tripartite motif-containing 28): S473-p increased; PMID 29487189
- Pak2 (p21 (RAC1) activated kinase 2): S141-p increased; PMID 29487189
- Map3k3 (mitogen-activated protein kinase kinase kinase 3): S337-p increased; PMID 29487189
- Akt1 (Akt serine/threonine kinase 1): T308-p increased (chronic ulcerative colitis (CUC), ulcerative colitis associated dysplasia (UCD), colitis-associated cancer (CAC)); PMID 20580720
- Pak1 (p21 (RAC1) activated kinase 1): S144-p increased; PMID 29487189

Disease: colonic inflamation
